MNXR156871: Exchange of LeuAspLys

Reaction: Leucyl-Aspartyl-Lysine (MNXM744765) [side 1] = Leucyl-Aspartyl-Lysine (MNXM744765) [side 2]
Mass and charge balanced. Transport between compartments.

The same reaction in each source database:
- BiGG EX_leuasplys_e (Exchange of LeuAspLys): Leucyl-Aspartyl-Lysine [model boundary] = Leucyl-Aspartyl-Lysine [extracellular]
